Humulone (cpd07581) in ModelSEED biochemistry

formula C21H29O5, charge -1, mass 361.0; SMILES CC(C)=CCC1=C(O)[C@](O)(CC=C(C)C)C(=O)C(C(=O)CC(C)C)=C1[O-]; InChIKey VMSLCPKYRPDHLN-OAQYLSRUSA-M

Synonyms: (6R)-3,5,6-trihydroxy-2-(3-methylbutanoyl)-4,6-bis(3-methylbut-2-enyl)cyclo

KEGG C10695; MetaCyc CPD-7106

Formed in:
- O2 + H+ + deoxyhumulone => H2O + Humulone (rxn24455)
- O2 + deoxyhumulone + Donor-H2 <=> H2O + Humulone + Acceptor (rxn47263)